Glycolysis in Francisella tularensis subsp. holarctica (strain LVS)

Class: Carbohydrate degradation

Sub-pathway: D-glyceraldehyde 3-phosphate and glycerone phosphate from D-glucose
Step 2 of 4: Glucose-6-phosphate isomerase, gene pgi (FTL_1476), UniProt Q2A2C5, EC 5.3.1.9
  alpha-D-glucose 6-phosphate = beta-D-fructose 6-phosphate [RHEA:11816]
  Location: Cytoplasm
  Evidence for the pathway: by sequence model

Sub-pathway: D-glyceraldehyde 3-phosphate from glycerone phosphate
Step 1 of 1: Triosephosphate isomerase, gene tpiA (FTL_1780), UniProt P96763, EC 5.3.1.1
  D-glyceraldehyde 3-phosphate = dihydroxyacetone phosphate [RHEA:18585]
  Location: Cytoplasm
  Evidence for the pathway: by sequence model

Sub-pathway: pyruvate from D-glyceraldehyde 3-phosphate
Step 2 of 5: Phosphoglycerate kinase, gene pgk (FTL_1147), UniProt Q2A369, EC 2.7.2.3
  (2R)-3-phosphoglycerate + ATP = (2R)-3-phospho-glyceroyl phosphate + ADP [RHEA:14801]
  Location: Cytoplasm
  Evidence for the pathway: by sequence model
Step 3 of 5: 2,3-bisphosphoglycerate-independent phosphoglycerate mutase, gene gpmI (FTL_1490), UniProt Q2A2B1, EC 5.4.2.12
  (2R)-2-phosphoglycerate = (2R)-3-phosphoglycerate [RHEA:15901]
  Cofactors: Mn(2+)
  Evidence for the pathway: by sequence model
Step 4 of 5: Enolase, gene eno (FTL_1527), UniProt Q2A278, EC 4.2.1.11
  (2R)-2-phosphoglycerate = phosphoenolpyruvate + H2O [RHEA:10164]
  Cofactors: Mg(2+)
  Location: Cytoplasm. Secreted. Cell surface
  Evidence for the pathway: by sequence model
